Oliveira2022 - GSM Model of the Xylella fastidiosa’s_iMS508 (BioModels MODEL2205020002): Streptomycin biosynthesis
Organism: Xylella fastidiosa
7 reactions and 7 genes.

- 1D-myo-Inositol 3-phosphate + H2O => Orthophosphate + myo-Inositol in the cytoplasmic. 1D-myo-Inositol3-phosphate+H2O=>myo-Inositol+Orthophosphate (EC 3.1.3.25), encoded by suhB.
- D-Glucose 1-phosphate <=> D-Glucose 6-phosphate in the cytoplasmic. D-Glucose1-phosphate<=>D-Glucose6-phosphate (EC 5.4.2.2), encoded by B9J09_RS01170.
- D-Glucose + ATP => ADP + D-Glucose 6-phosphate in the cytoplasmic. ATP+D-Glucose=>ADP+D-Glucose6-phosphate (EC 2.7.1.2), encoded by B9J09_RS09330.
- dTTP + D-Glucose 1-phosphate <=> Diphosphate + dTDP-glucose in the cytoplasmic. dTTP+D-Glucose1-phosphate<=>Diphosphate+dTDP-glucose (EC 2.7.7.24), encoded by B9J09_RS01150.
- dTDP-glucose => dTDP-4-oxo-6-deoxy-D-glucose + H2O in the cytoplasmic. dTDP-glucose=>dTDP-4-oxo-6-deoxy-D-glucose+H2O (EC 4.2.1.46), encoded by B9J09_RS01145.
- dTDP-4-oxo-6-deoxy-D-glucose => dTDP-4-dehydro-beta-L-rhamnose in the cytoplasmic. dTDP-4-oxo-6-deoxy-D-glucose=>dTDP-4-dehydro-beta-L-rhamnose (EC 5.1.3.13), encoded by B9J09_RS01155.
- dTDP-4-dehydro-beta-L-rhamnose + NADPH + H+ => NADP+ + dTDP-L-rhamnose in the cytoplasmic. dTDP-4-dehydro-beta-L-rhamnose+NADPH+H+=>dTDP-L-rhamnose+NADP+ (EC 1.1.1.133), encoded by B9J09_RS01160.